Reaction: NADPH + Alkylated malic enzyme <-> Enzyme-ligand complex (SABIO-RK)
MetaNetX Reaction: MNXR172880